A KEGG ortholog group

[Reactions catalysed]
- 5,7,8-Trihydroxy-2-(4-hydroxyphenyl)-2,3-dihydro-4H-chromen-4-one <=> (2E,4E)-2,4-Dihydroxy-4-[6-(4-hydroxyphenyl)-2,4-dioxodihydro-2H-pyran-3(4H)-ylidene]but-2-enoate (R13075)

[Pathways]
- Degradation of flavonoids (map00946)

This ortholog is naringenin degradation protein FdeC.
KEGG ortholog K26181
Symbol: fdeC
